MNXR167086: reaction in the MetaNetX namespace

Reaction: 3-oxohexadecasphinganine + H(+) + NADPH = hexadecasphinganine + NADP(+)
Mass and charge balanced.
Compounds:
- 3-oxohexadecasphinganine (MNXM101818; chebi:71007), C16H34NO2, charge 1, SMILES CCCCCCCCCCCCCC(=O)[C@@H]([NH3+])CO
- H(+) (MNXM1; mnx:PROTON), H, charge 1, SMILES [H+]
- NADPH (MNXM738702; chebi:57783), C21H26N7O17P3, charge -4, SMILES NC(=O)C1=CN([C@@H]2O[C@H](COP(=O)([O-])OP(=O)([O-])OC[C@H]3O[C@@H](N4C=NC5=C4N=CN=C5N)[C@H](OP(=O)([O-])[O-])[C@@H]3O)[C@@H](O)[C@H]2O)C=CC1
- hexadecasphinganine (MNXM56348; chebi:71009), C16H36NO2, charge 1, SMILES CCCCCCCCCCCCC[C@@H](O)[C@@H]([NH3+])CO
- NADP(+) (MNXM5; chebi:58349), C21H25N7O17P3, charge -3, SMILES NC(=O)C1=CC=C[N+]([C@@H]2O[C@H](COP(=O)([O-])OP(=O)([O-])OC[C@H]3O[C@@H](N4C=NC5=C4N=CN=C5N)[C@H](OP(=O)([O-])[O-])[C@@H]3O)[C@@H](O)[C@H]2O)=C1

The same reaction in each source database:
- Rhea 35683: hexadecasphinganine + NADP(+) = 3-oxohexadecasphinganine + NADPH + H(+)
